Curated chemical-gene interactions, Comparative Toxicogenomics Database
Organism: Bos taurus

Interactions in context:
- [4-hydroxy-2-nonenal results in decreased activity of GCH1 protein] which results in decreased chemical synthesis of the compound (PMID 17872449)
- Ascorbic Acid inhibits the reaction [[4-hydroxy-2-nonenal results in decreased activity of GCH1 protein] which results in decreased chemical synthesis of the compound] (PMID 17872449)
- lactacystin inhibits the reaction [[4-hydroxy-2-nonenal results in decreased activity of GCH1 protein] which results in decreased chemical synthesis of the compound] (PMID 17872449)
- [monorden results in increased abundance of the compound] which results in increased activity of NOS3 protein (PMID 16716906)
- the compound deficiency promotes the reaction [NOS3 protein results in increased abundance of Superoxides] (PMID 16716906)

Compound: sapropterin (MeSH C003402)
